Organism: Homo sapiens
Source: CollecTRI2
Regulator class: DNA-binding transcription factor
Content: signed links from curated resources and from text mining of abstracts (ExTRI2); counts in brackets are statements of an increase or a decrease

Activated targets (20):
- BARX1 (BARX homeobox 1): Pavlidis2021; PMID 18407260
- BMP4 (bone morphogenetic protein 4): ExTRI2, GEREDB (2 up, 0 down); PMID 12771139
- CD274 (CD274 molecule): ExTRI2; PMID 32684339
- CTNNB1 (catenin beta 1): ExTRI2; PMID 26884828
- DACH1 (dachshund family transcription factor 1): Pavlidis2021; PMID 18407260
- EPHA7 (EPH receptor A7): ExTRI2, SIGNOR (5 up, 0 down); PMID 16314414, 17236141
- FBN1 (fibrillin 1): Pavlidis2021; PMID 18407260
- HAND2 (heart and neural crest derivatives expressed 2): Pavlidis2021; PMID 18407260
- HOXA9 (homeobox A9): ExTRI2 (2 up, 0 down); PMID 31120998, 16806154
- LMO2 (LIM domain only 2): ExTRI2; PMID 30700838
- LYL1 (LYL1 basic helix-loop-helix family member): ExTRI2; PMID 30700838
- MIR126 (microRNA 126): ExTRI2; PMID 34709739
- MYC (MYC proto-oncogene, bHLH transcription factor): ExTRI2; PMID 26884828
- PTPRN2 (protein tyrosine phosphatase receptor type N2): ExTRI2 (2 up, 0 down); PMID 34272834
- SHH (sonic hedgehog signaling molecule): ExTRI2; PMID 20386744
- SIX2 (SIX homeobox 2): ExTRI2; PMID 23499659
- WNT2 (Wnt family member 2): ExTRI2; PMID 26884828
- WNT5A (Wnt family member 5A): ExTRI2 (2 up, 0 down); PMID 26884828, 24161848
- WNT5B (Wnt family member 5B): ExTRI2; PMID 24161848
- WNT7B (Wnt family member 7B): ExTRI2; PMID 26884828

Repressed targets (8):
- CEBPA (CCAAT enhancer binding protein alpha): ExTRI2; PMID 31120998
- EPHA3 (EPH receptor A3): ExTRI2, GEREDB (0 up, 2 down); PMID 19168674
- EPHA4 (EPH receptor A4): ExTRI2, GEREDB (0 up, 2 down); PMID 19168674
- GLI3 (GLI family zinc finger 3): ExTRI2 (0 up, 2 down); PMID 19925654, 23042389
- HOXA11 (homeobox A11): ExTRI2; PMID 27706137
- SALL1 (spalt like transcription factor 1): ExTRI2, GEREDB (0 up, 2 down); PMID 19168674
- SALL3 (spalt like transcription factor 3): ExTRI2, GEREDB (0 up, 2 down); PMID 19168674
- SMAD1 (SMAD family member 1): ExTRI2 (0 up, 2 down); PMID 33521930, 16087734

Targets with no sign in the literature, given a positive sign by the database's default rules (4):
- ALDH1A2 (aldehyde dehydrogenase 1 family member A2): ExTRI2; PMID 19075394
- FHL1 (four and a half LIM domains 1): ExTRI2, TRRUST, GEREDB; PMID 18758158, 18244901
- RUNX2 (RUNX family transcription factor 2): ExTRI2; PMID 20458143
- SMAD2 (SMAD family member 2): ExTRI2; PMID 16087734

Regulator: HOXD13 (homeobox D13)
